SynGO synapse annotation of Syt1
GO-CAM causal activity model. Organism: Rattus norvegicus.
Rationale: Figure 1D: Quantitative analysis of synaptotagmin 1 immunogold labeling over presynaptic terminal cytoplasm at synapses in the hippocampus of synaptotagmin 1 KO and WT mice. Figure 2A: Ultrastructural examination by immunogold EM show SYT1 localization to the presynaptic cytosol, presynaptic active zone, PSD, postsynaptic cytosol and the postsynaptic membrane (quantified in figure 3) Figure 2B: Ultrastructural examination by immunogold EM shows association of SYT1 to postsynaptic vesicles. Figure 2D-I: confirmation of postsynaptic localization of SYT1 with IF on dissociated hippocampal culture, co-staining with PSD95.. Experimental description: From M&M: "Anti-synaptotagmin 1 was raised in rabbit and used at for electron microscopy, light microscopy and immunofluorescence. Anti-synaptotagmin 1 (Millipore, MA, Cat#AB5600) was used for EM." Antibody specificity control shown in Figure 1.
Gene products: Syt1

Annotated activities:
1. activity of Syt1 [cell-based assay, electron microscopy, immunodetection assay, microscopy: PMID 28686803]
   occurs in: presynaptic active zone (part of hippocampal formation) [PMID 28686803]